Connectivity network plots of top upregulated and downregulated bulk RNA sequencing in Paediatric acute neuropsychiatric syndrome patients, compared to controls
Epigenetic, ribosomal, and immune dysregulation in paediatric acute-onset neuropsychiatric syndrome. Velda X. Han, et al. Mol Psychiatry. 2025 Aug 30;30(11). PMC12532593, F3

A Top panel: Connectivity network plot of the top 3 up-regulated enriched Gene Set Enrichment Analysis (GSEA) Gene Ontology molecular function (GO MF) pathways: structural constituent of ribosome, rRNA binding and RNA methyltransferase (in red). The enriched pathways are represented by their respective colors, and corresponding genes’ adjusted p value. Upregulated genes that enrich the pathways included ribosomal genes associated with small subunit (40S) or large subunit (60S) of the eukaryotic and mitochondrial ribosome: RPS, RPL, MRPS, MRPL, as well as RNA and tRNA methyltransferase genes: METTL, TRMT. Lower panel: Connectivity network (CNET) plot of the top down-regulated enriched GSEA Reactome pathway: neutrophil degranulation (in blue). The enriched pathway is represented by the respective colors, and corresponding genes’ adjusted p value. Downregulated genes that enrich the pathway included integrin genes: ITGAM, ITGAL, ITGAX, ITGB2, TLR genes: TLR2, MAPK1, MAPK14, NFKB1, cytokine/chemokine genes: CXCR1, CXCR2, CXCL1, TNFRSF1B, complement genes: C5AR1, and Fc-gamma receptor genes: FCGR2A, FCGR3B. B The y-axis depicts the log counts per million after the removal of unwanted variation (RUV) normalization, illustrating the upregulation of gene expression for representative genes RPS19 and METTL3 in PANS compared to controls. C The y-axis depicts the log counts per million after the removal of unwanted variation (RUV) normalization, illustrating the downregulation of gene expression for representative genes ITGAM, MAPK1 and NFKB1 in PANS compared to controls

Text mining of the figure suggests these Homo sapiens genes: RPS19, METTL3, ITGAM, MAPK1, NFKB1
